HSD17B4: innate immunity interactions
Curated in InnateDB. Organism: Homo sapiens.

- ADRB2 interacts with HSD17B4 (physical association). coimmunoprecipitation, epithelial cell, embryonic kidney cell line, PMID 23798571; affinity chromatography technology, PMID 23798571
- HSD17B4 physically interacts with ALOX5 (physical interaction; ALOX5 dna). electrophoretic mobility shift assay, epithelial cell, prostate cancer cell line, PMID 17018618